MNXR161368: Phospholipid: diacylglycerol acyltransferase (16:1(9Z)/16:1(9Z)/18:3(6Z,9Z,12Z))

Reaction: Phosphatidylethanolamine(18:1(9Z)/18:3(6Z,9Z,12Z)) + 1,2-Diacyl-sn-glycerol (dihexadec-9-enoyl, n-C16:1) = Triacylglycerol (16:1(9Z)/16:1(9Z)/18:3(6Z,9Z,12Z)) + 1-Oleoylglycerophosphoethanolamine (Delta 9)
Not balanced or not checked.
Compounds:
- Phosphatidylethanolamine(18:1(9Z)/18:3(6Z,9Z,12Z)) (MNXM1093881; biggM:pe1819Z183n6)
- 1,2-Diacyl-sn-glycerol (dihexadec-9-enoyl, n-C16:1) (MNXM3774; biggM:12dgr161), C35H64O5, charge 0, SMILES CCCCCCC=CCCCCCCCC(=O)OCC(CO)OC(=O)CCCCCCCC=CCCCCCC
- Triacylglycerol (16:1(9Z)/16:1(9Z)/18:3(6Z,9Z,12Z)) (MNXM1094198; biggM:tag1619Z1619Z183n6)
- 1-Oleoylglycerophosphoethanolamine (Delta 9) (MNXM9584; biggM:peole_hs), C23H46NO7P, charge 0, SMILES CCCCCCCC/C=C/CCCCCCCC(=O)OCC(O)COP(=O)(O)OCCN

The same reaction in each source database:
- BiGG PLDAGAT_HDE_HDE_GLNA_PE_14_c (Phospholipid: diacylglycerol acyltransferase (16:1(9Z)/16:1(9Z)/18:3(6Z,9Z,12Z))): 1-Acyl-sn-glycero-3-phosphoethanolamine (n-C18:1) + Triacylglycerol (16:1(9Z)/16:1(9Z)/18:3(6Z,9Z,12Z)) = 1,2-Diacyl-sn-glycerol (dihexadec-9-enoyl, n-C16:1) + Phosphatidylethanolamine(18:1(9Z)/18:3(6Z,9Z,12Z))
